A human disease entry

Genes:
* ELP1 (elongator acetyltransferase complex subunit 1)

This disease is Familial dysautonomia.
KEGG disease H01987
Also called: Riley-Day syndrome; Hereditary sensory and autonomic neuropathy type 3
Category: Nervous system disease

Familial dysautonomia (FD), also known as Riley day syndrome, is an autosomal recessive disorder characterized by developmental arrest in the sensory and autonomic nervous systems. Symptoms include decreased sensitivity to pain and temperature, cardiovascular instability, recurrent pneumonias, and gastrointestinal dysfunction. This disorder is primarily confined to individuals of Ashkenazi Jewish descent, and caused by mutations of the IKAP gene that encodes a scaffolding unit ELP1 for a elongator complex.

Parent group:
* Hereditary sensory and autonomic neuropathy

Classification:
* Human diseases in ICD-11 classification > 08 Diseases of the nervous system > Disorders of nerve root, plexus or peripheral nerves > Hereditary neuropathy > 8C21  Hereditary sensory or autonomic neuropathy

Cross-references:
* ICD-11: 8C21.1
* MeSH: D004402
* OMIM: 223900

References:
* Blumenfeld A et al. Precise genetic mapping and haplotype analysis of the familial dysautonomia gene on human chromosome 9q31. Am J Hum Genet 64:1110-8 (1999) doi:10.1086/302339
* Anderson SL et al. Familial dysautonomia is caused by mutations of the IKAP gene. Am J Hum Genet 68:753-8 (2001) doi:10.1086/318808
